# 1,3-alpha-L-fucosidase
EC 3.2.1.111
Class: Hydrolases > Glycosylases > Glycosidases, i.e. enzymes that hydrolyse O- and S-glycosyl compounds
Systematic name: 3-alpha-L-fucosyl-N-acetylglucosaminyl-glycoprotein fucohydrolase
Also called: almond emulsin fucosidase I

## Reaction
- Hydrolysis of (1->3)-linkages between alpha-L-fucose and N-acetylglucosamine residues in glycoproteins

## Comment
- Not identical with EC 3.2.1.63 1,2-alpha-L-fucosidase.

## History
- EC 3.2.1.111 created 1986

## References
- Imber MJ et al. Purification of an almond emulsin fucosidase on Cibacron blue-sepharose and demonstration of its activity toward fucose-containing glycoproteins. J Biol Chem 257:8205-10 (1982) PMID:7085666
- Ogata-Arakawa M et al. alpha-L-fucosidases from almond emulsin: characterization of the two enzymes with different specificities. Arch Biochem Biophys 181:353-8 (1977) PMID:18111
- Yoshima H et al. Purification of almond emulsin alpha-L-fucosidase I by affinity chromatography. Arch Biochem Biophys 194:394-8 (1979) PMID:443810
